Schematic model of the signaling mechanisms underlying the inhibitory effect of BBR on ECM catabolism and apoptosis in IL-1Beta-stimulated human NP cells
Berberine prevents human nucleus pulposus cells from IL-1β-induced extracellular matrix degradation and apoptosis by inhibiting the NF-κB pathway. Lin Lu, et al. Int J Mol Med. 2019 Apr;43(4):1679-1686. PMC6414164, F5

Schematic model of the signaling mechanisms underlying the inhibitory effect of BBR on ECM catabolism and apoptosis in IL-1β-stimulated human NP cells. NP, nucleus pulposus; BBR, berberine; IL-1β, interleukin-1β; NF-κB, nuclear factor-κB; IκBα, inhibitor of κBα; ECM, extracellular matrix.

Text mining of the figure suggests these Homo sapiens genes: IL1B, NFKB1, RELA, SYT1, GORASP1, WNK1
